Caption: Model depicting the possible mechanisms of β-cell failure to compensate for insulin resistance in HDR mice. In normal mice, an elevation of glucose leads to an increase in ATP/ADP ratio and intracellular Ca2+ and a decrease in fatty acid oxidation that allows long-chain-acyl-CoA (fatty acid-CoA) availability for glycerolipid/fatty acid (GL/FA) cycling, which produces lipid signaling molecules (LSMs), such as diacylglycerol, necessary for insulin secretion. Enhanced GL/FA cycling is an “on” signal for insulin secretion that contributes to the amplification arm of GSIS. Enhanced fat oxidation is an “off” signal for insulin secretion because it removes molecules from the cycle (). In HDR mice, to adapt to the elevation of circulating FFA and postprandial glucose and to prevent β-cell glucolipotoxicity and steatosis, fatty acid esterification processes and lipolysis are simultaneously decreased in association with enhanced FFA oxidation. The increase in fatty acid oxidation, in parallel to depleting LSM, reduces fatty acid-CoA availability for cholesterol ester (CE) synthesis, contributing with elevated blood cholesterol to free cholesterol accumulation and β-cell dysfunction with reduced secretion. Besides the amplification arm of GSIS, the classical triggering ATP/Ca2+pathway is also affected in HDR versus LDR mice due to reduced glucose-stimulated ATP production and a lack of compensatory increase in the rise in Ca2+ promoted by high glucose. GPR40 activation by FFA may contribute to maintain high level of secretion and hyperinsulinemia. However, in the absence of insufficient insulin secretion for the demand due to the marked insulin resistance, HDR mice become hyperglycemic. Black arrows indicate a difference between DIO group (LDR and HDR) and normal diet group. Striped arrows indicate a difference between HDR and LDR groups.
Paper: β-Cell Failure in Diet-Induced Obese Mice Stratified According to Body Weight Gain: Secretory Dysfunction and Altered Islet Lipid Metabolism Without Steatosis or Reduced β-Cell Mass. Marie-Line Peyot, et al. Diabetes. 2010 Sep;59(9):2178-2187. PMC2927940, F6
Pathway figure: Model depicting the possible mechanisms of Beta-cell failure to compensate for insulin resistance in HDR mice
